Reaction: Na(+) (MNXM27) [side 1] + L-glutamine (MNXM37) [side 2] + L-serine (MNXM737787) [side 1] = Na(+) (MNXM27) [side 2] + L-glutamine (MNXM37) [side 1] + L-serine (MNXM737787) [side 2]
Mass and charge balanced. Transport between compartments.
Compounds:
- Na(+) (MNXM27; chebi:29101), Na, charge 1, SMILES [Na+]
- L-glutamine (MNXM37; chebi:58359), C5H10N2O3, charge 0, SMILES NC(=O)CC[C@H]([NH3+])C(=O)[O-]
- L-serine (MNXM737787; chebi:33384), C3H7NO3, charge 0, SMILES [NH3+][C@@H](CO)C(=O)[O-]

The same reaction in each source database:
- BiGG: Sodium [cytosol] + L-Serine [cytosol] + L-Glutamine [extracellular] = L-Glutamine [cytosol] + Sodium [extracellular] + L-Serine [extracellular]
- Rhea: L-serine(out) + L-glutamine(in) + Na(+)(out) = L-serine(in) + L-glutamine(out) + Na(+)(in)
- VMH: Sodium [extracellular] + L-glutamine [cytosol] + L-serine [extracellular] => Sodium [cytosol] + L-glutamine [extracellular] + L-serine [cytosol]

Names: L-serine/L-glutamine Na-dependent exchange (Ser-L in)

Source identifiers: BiGG SERGLNNaEx, Rhea 70887, VMH SERGLNNaEx
MetaNetX MNXR104340
